Organism: Bacteroides thetaiotaomicron (strain ATCC 29148 / DSM 2079 / JCM 5827 / CCUG 10774 / NCTC 10582 / VPI-5482 / E50)

Member: 7-cyano-7-deazaguanine synthase, gene queC (BT_1566), UniProt Q8A7F8, EC 6.3.4.20
  7-carboxy-7-carbaguanine + NH4(+) + 2 ATP => 7-cyano-7-carbaguanine + 2 AMP + 2 diphosphate + 2 H(+) [RHEA:27982]
  7-carboxy-7-carbaguanine + ATP + H(+) => 7-carboxyadenylyl-7-carbaguanine + diphosphate [RHEA:85175]
  7-carboxyadenylyl-7-carbaguanine + NH4(+) => 7-amido-7-carbaguanine + AMP + 2 H(+) [RHEA:85179]
  7-amido-7-carbaguanine + ATP => 7-iminomethyladenylyl-7-carbaguanine + diphosphate [RHEA:85183]
  7-iminomethyladenylyl-7-carbaguanine => 7-cyano-7-carbaguanine + AMP + H(+) [RHEA:85187]
  Cofactors: Zn(2+)
  Evidence for the pathway: by sequence model
Member: 7-carboxy-7-deazaguanine synthase, gene queE (BT_4454), UniProt Q89ZC3, EC 4.3.99.3
  6-carboxy-5,6,7,8-tetrahydropterin + H(+) = 7-carboxy-7-carbaguanine + NH4(+) [RHEA:27974]
  Cofactors: [4Fe-4S] cluster, S-adenosyl-L-methionine, Mg(2+)
  Function: Catalyzes the complex heterocyclic radical-mediated conversion of 6-carboxy-5,6,7,8-tetrahydropterin (CPH4) to 7-carboxy-7-deazaguanine (CDG), a step common to the biosynthetic pathways of all 7-deazapurine-containing compounds.
  Evidence for the pathway: by sequence model

Pathway: 7-cyano-7-deazaguanine biosynthesis (purine metabolism) in Bacteroides thetaiotaomicron (strain ATCC 29148 / DSM 2079 / JCM 5827 / CCUG 10774 / NCTC 10582 / VPI-5482 / E50).
